XKR5 (Homo sapiens): relations recorded in Comparative Toxicogenomics Database

XKR5 is affected by Aflatoxin B2 alpha [PMID 30157460]; aflatoxin B1 [PMID 30157460]; benzo[a]pyrene [PMID 27901495]; calcitriol [PMID 21592394]; perfluorononanoic acid [PMID 25812627]; perfluorooctanoic acid [PMID 25812627]; sunitinib [PMID 31533062]; testosterone [PMID 21592394].